Mouse Ext1 PMID:20022960
Organism: Mus musculus
Type: Gene Ontology causal activity model

Activities in causal order:
1. activity of Ext1 [mutant phenotype: PMID 20022960]
   is causally upstream of or within step 2 (gene expression) [mutant phenotype: PMID 20022960]
2. gene expression
   input: Nanog [PMID 20022960]
3. activity of Ext1 [mutant phenotype: PMID 20022960]
   is causally upstream of or within fibroblast growth factor receptor signaling pathway [mutant phenotype: PMID 20022960]
4. activity of Ext1 [mutant phenotype: PMID 20022960]
   is causally upstream of or within stem cell division [mutant phenotype: PMID 20022960]
5. activity of Ext1 [mutant phenotype: PMID 20022960]
   is causally upstream of or within cell fate commitment [mutant phenotype: PMID 20022960]
6. activity of Ext1 [mutant phenotype: PMID 20022960]
   is causally upstream of or within step 7 (response to leukemia inhibitory factor) [mutant phenotype: PMID 20022960]
7. response to leukemia inhibitory factor
   part of: cell differentiation [PMID 20022960]

Gene products: Ext1, Nanog